Regulon: T-box(Trp) regulon
Species: Clostridium leptum DSM 753
Database: RegPrecise 3
Biological process: Amino acid metabolism
Effector: Trp-tRNA
Regulator family: RF00230
Regulog: T-box(Trp) - Clostridiaceae
Regulator type: RNA regulatory element
Size: 8 genes in 2 operons
Method: comparative genomics reconstruction; positions are relative to the first gene's start codon

Regulated operons:
Operon trpB2
  Element: AGAAACCGTGGAGCA... at -194 (score 100.7)
  trpB2 (CLOLEP_00758): Tryptophan synthase beta chain like (EC 4.2.1.20)
Operon trpE-trpG-trpD-trpC-trpF-trpB-trpA
  Element: ATTCAAACCGTTGAA... at -453 (score 88.9)
  trpE (CLOLEP_01664): Anthranilate synthase, aminase component (EC 4.1.3.27) # TrpAa
  trpG (CLOLEP_01663): Anthranilate synthase, amidotransferase component (EC 4.1.3.27) @ Para-aminobenzoate synthase, amidotransferase component (EC 2.6.1.85) # TrpAb@PabAb
  trpD (CLOLEP_01662): Anthranilate phosphoribosyltransferase (EC 2.4.2.18)
  trpC (CLOLEP_01661): Indole-3-glycerol phosphate synthase (EC 4.1.1.48)
  trpF (CLOLEP_01660): Phosphoribosylanthranilate isomerase (EC 5.3.1.24)
  trpB (CLOLEP_01659): Tryptophan synthase beta chain (EC 4.2.1.20)
  trpA (CLOLEP_01658): Tryptophan synthase alpha chain (EC 4.2.1.20)
